1,2-Diacyl-3-O-[beta-D-galactosyl-(1->6)-beta-D-galactosyl]-sn-glycerol
KEGG compound C20991
Also called: Galbeta1->6Galbeta1->3acyl2Gro

## Properties
- Formula: C17H26O15R2

## Reactions
- 2 1,2-Diacyl-3-beta-D-galactosyl-sn-glycerol <=> 1,2-Diacyl-3-O-[beta-D-galactosyl-(1->6)-beta-D-galactosyl]-sn-glycerol + 1,2-Diacyl-sn-glycerol (R04472, EC 2.4.1.184)

## Pathways
- Glycerolipid metabolism (map00561)
- Metabolic pathways (map01100)

## Classification
- Lipids > GL  Glycerolipids > GL05 Glycosyldiradylglycerols > GL0501 Glycosyldiacylglycerols

## Cross-references
- PubChem: 254741449
